A KEGG ortholog group

Functional classification
* KEGG Orthology (KO) > Not Included in Pathway or Brite > Poorly characterized > Function unknown

Name of this ortholog: uncharacterized protein
KEGG ortholog K06950

Genes in model organisms
* Arabidopsis thaliana (thale cress): AT1G17330
* Escherichia coli K-12 MG1655: yedJ
* Bacillus subtilis subsp. subtilis 168: ypgQ, yueE
* Oryza sativa japonica (Japanese rice): 4348946

Cross-references
* COG: COG1418
